EC 1.1.1.201: 7beta-hydroxysteroid dehydrogenase (NADP+) (BRENDA) (part 2 of 2)

Protein in Hathewaya limosa: studied in [Sutherland 1985]
Natural substrates and products in Hathewaya limosa: 3alpha,7beta,12alpha-trihydroxy-5beta-cholanoic acid + NADP+ -> 3alpha,12alpha-dihydroxy-7-keto-5beta-cholanoic acid + NADPH (ursocholic acid) [Sutherland 1985]; 3alpha,7beta-dihydroxy-5beta-cholanoic acid + NADP+ -> 3alpha-hydroxy-7-oxo-5beta-cholanoic acid + NADPH (ursodeoxycholic acid) [Sutherland 1985]; 3alpha,7beta-dihydroxy-5beta-cholanoic acid + NADP+ -> 3alpha-hydroxy-7-oxo-5beta-cholanoic acid + NADPH (active on both free and conjugated bile salts) [Sutherland 1985]
Cofactors in Hathewaya limosa: NADP+ [Sutherland 1985]
KM in Hathewaya limosa: 0.018 mM for 3alpha,7beta-dihydroxy-5beta-cholanoic acid [Sutherland 1985]; 0.076 mM for 3alpha,7beta,12alpha-trihydroxy-5beta-cholanoic acid [Sutherland 1985]; 0.14 mM for NADP+ [Sutherland 1985]
Source tissue in Hathewaya limosa: cell culture (bile salt induction of enzymes synthesis) [Sutherland 1985]
pH optimum in Hathewaya limosa: 9.8-10.5 [Sutherland 1985]

Protein in Clostridium sp.: studied in [Edenharder 1989b]
Natural substrates and products in Clostridium sp.: 3alpha,7beta-dihydroxy-5beta-cholanoic acid + NADP+ => 3alpha-hydroxy-7-oxo-5beta-cholanoic acid + NADPH (activity only in the reductive reaction) [Edenharder 1989b]
Cofactors in Clostridium sp.: NADP+ (no activity with NAD+) [Edenharder 1989b]
Source tissue in Clostridium sp.: cell culture [Edenharder 1989b]
Molecular weight in Clostridium sp.: 115000 Da (gel filtration) [Edenharder 1989b]
pH optimum in Clostridium sp.: 8.6 [Edenharder 1989b]
Stability in Clostridium sp.: heat-sensitive [Edenharder 1989b]

Protein in Collinsella aerofaciens ATCC 25986: COLAER_02088 (A4ECA9) [Savino 2016]; studied in [Wang 2017]
Natural substrates and products in Collinsella aerofaciens ATCC 25986: 7beta-hydroxysteroid + NADP+ <=> 7-oxosteroid + NADPH + H+ [Savino 2016]; ursodeoxycholic acid + NADP+ <=> 7-oxo-lithocholic acid + NADPH + H+ [Savino 2016]
Substrates and products in Collinsella aerofaciens ATCC 25986: 3alpha,7beta-dihydroxy-5beta-cholan-24-oic acid + NADP+ <=> 7-oxo-lithocholic acid + NADPH + H+ (i.e. ursodeoxycholic acid, exclusive specificity for the hydroxyl group in beta configuration at the C-7 position) [Savino 2016]; 7beta-hydroxysteroid + NADP+ <=> 7-oxosteroid + NADPH + H+ (stereoselective with 7-beta-hydroxysteroids) [Savino 2016]; no activity with chenodeoxycholic acid, i.e. 3alpha,7alpha-dihydroxy-5beta-cholan-24-oic acid [Savino 2016]

Natural substrates and products in Blautia producta K2/25-1: 3,7-diketo-5beta-cholanoic acid + NADPH -> 7beta-hydroxy-3-keto-5beta-cholanoic acid + NADP+ [Edenharder 1989a]; 3alpha,12alpha-dihydroxy-7-keto-5beta-cholanoic acid + NADPH -> 3alpha,7beta,12alpha-trihydroxy-5beta-cholanoic acid + NADP+ [Edenharder 1989a]; 3alpha,7beta-dihydroxy-5beta-cholanoic acid + NADP+ -> 3alpha-hydroxy-7-oxo-5beta-cholanoic acid + NADPH (ursodeoxycholic acid) [Edenharder 1989a]; 3alpha-hydroxy-7,12-diketo-5beta-cholanoic acid + NADPH -> 3alpha,7beta-dihydroxy-12-keto-5beta-cholanoic acid + NADP+ [Edenharder 1989a]; 7,12-diketo-5beta-cholanoic acid + NADPH -> 7beta-hydroxy-12-keto-5beta-cholanoic acid + NADP+ [Edenharder 1989a]

Protein in Collinsella aerofaciens DSM 3979: studied in [Liu 2011]
Substrates and products in Collinsella aerofaciens DSM 3979: 7-ketolithocholic acid + NADPH + H+ <=> ursodeoxycholic acid + NADP+ (product: only product, 90% conversion, 71% yield) [Liu 2011]; dehydrocholic acid + NADPH + H+ -> ? + NADP+ + H+ [Liu 2011]; ursodeoxycholic acid + NADP+ <=> 7-ketolithocholic acid + NADPH + H+ [Liu 2011]

Protein in [Ruminococcus] gnavus ATCC 29149: RUMGNA_02585 (A7B4V1) (isolated from human feces) [Lee 2013]
Natural substrates and products in [Ruminococcus] gnavus ATCC 29149: 3alpha-hydroxy-7-oxo-5beta-cholan-24-oic acid + NADPH + H+ <=> 3alpha,7beta-dihydroxy-5beta-cholan-24-oic acid + NADP+ (i.e. 7-oxo-lithocholic acid; product: i.e. ursodeoxycholic acid) [Lee 2013]; in vivo, the forward reaction that produces ursodeoxycholic acid from 7-oxo-lithocholic acid is observed to have a growth-dependent conversion rate of 90-100% after culture in anaerobic medium broth containing 1 mM 7-oxo-lithocholic acid, while the reverse reaction is undetectable. The purified 7beta-HSDH shows a kcat/Km value that is about 55fold higher for the forward reaction than for the reverse reaction, indicating that the enzyme favors the UDCA producing reaction [Lee 2013]
Substrates and products in [Ruminococcus] gnavus ATCC 29149: 3alpha-hydroxy-7-oxo-5beta-cholan-24-oic acid + NADPH + H+ <=> 3alpha,7beta-dihydroxy-5beta-cholan-24-oic acid + NADP+ (i.e 7-oxo-lithocholic acid, the forward reaction is preferred, formation of ursodeoxycholic acid; product: i.e. ursodeoxycholic acid) [Lee 2013]

Protein in [Ruminococcus] torques ATCC 35915: studied in [Zhang 2019, Zheng 2017]
Substrates and products in [Ruminococcus] torques ATCC 35915: 7-oxo-lithocholic acid + NADPH + H+ -> ursodeoxycholic acid + NADP+ (after a first reaction step with EC 1.1.1.159, 7alpha-hydroxysteroid dehydrogenase, from chenodeoxycholic acid) [Zhang 2019]; 7-oxo-lithocholic acid + NADPH + H+ -> ursodeoxycholic acid + NADP+ [Zheng 2017]

Protein in Clostridium sp. 25.11.c: studied in [Edenharder 1989b]
Natural substrates and products in Clostridium sp. 25.11.c: 3alpha,7beta-dihydroxy-5beta-cholanoic acid + NADP+ => 3alpha-hydroxy-7-oxo-5beta-cholanoic acid + NADPH (activity only in the reductive reaction) [Edenharder 1989b]

References:
[Sutherland 1985] Sutherland, J.D.; Williams, C.N. Bile acid induction of 7alpha- and 7beta-hydroxysteroid dehydrogenases in Clostridium limosum (1985), J. Lipid Res., 26, 344-350.
[Edenharder 1989a] Edenharder, R.; Pfutzner, A.; Hammann, R. Characterization of NAD-dependent 3alpha- and 3beta-hydroxysteroid dehydrogenase and of NADP-dependent 7beta-hydroxysteroid dehydrogenase from Peptostreptococcus productus (1989), Biochim. Biophys. Acta, 1004, 230-238.
[Edenharder 1989b] Edenharder, R.; Pfutzner, A.; Hammann, R. NADP-dependent 3beta-, 7alpha- and 7beta-hydroxysteroid dehydrogenase activities from a lecithinase-lipase-negative Clostridium species 25.11.c (1989), Biochim. Biophys. Acta, 1002, 37-44.
[Liu 2011] Liu, L.; Aigner, A.; Schmid, R.D. Identification, cloning, heterologous expression, and characterization of a NADPH-dependent 7beta-hydroxysteroid dehydrogenase from Collinsella aerofaciens (2011), Appl. Microbiol. Biotechnol., 90, 127-135.
[Lee 2013] Lee, J.Y.; Arai, H.; Nakamura, Y.; Fukiya, S.; Wada, M.; Yokota, A. Contribution of the 7beta-hydroxysteroid dehydrogenase from Ruminococcus gnavus N53 to ursodeoxycholic acid formation in the human colon (2013), J. Lipid Res., 54, 3062-3069.
[Savino 2016] Savino, S.; Ferrandi, E.E.; Forneris, F.; Rovida, S.; Riva, S.; Monti, D.; Mattevi, A. Structural and biochemical insights into 7beta-hydroxysteroid dehydrogenase stereoselectivity (2016), Proteins, 84, 859-865.
[Wang 2017] Wang, R.; Wu, J.; Jin, D.K.; Chen, Y.; Lv, Z.; Chen, Q.; Miao, Q.; Huo, X.; Wang, F. Structure of NADP+-bound 7beta-hydroxysteroid dehydrogenase reveals two cofactor-binding modes (2017), Acta Crystallogr. Sect. F, 73, 246-252 .
[Zhang 2019] Zhang, X.; Fan, D.; Hua, X.; Zhang, T. Large-scale production of ursodeoxycholic acid from chenodeoxycholic acid by engineering 7alpha- and 7beta-hydroxysteroid dehydrogenase (2019), Bioprocess Biosyst. Eng., 42, 1537-1545 .
[Zheng 2017] Zheng, M.M.; Chen, K.C.; Wang, R.F.; Li, H.; Li, C.X.; Xu, J.H. Engineering 7beta-hydroxysteroid dehydrogenase for enhanced ursodeoxycholic acid production by multiobjective directed evolution (2017), J. Agric. Food Chem., 65, 1178-1185 .